Simplified diagram of the main pathways involving the biosynthesis of glycerolipids in microalgae
Lipidomic Approaches towards Deciphering Glycolipids from Microalgae as a Reservoir of Bioactive Lipids. Elisabete da Costa, et al. Mar Drugs. 2016 May;14(5):101. PMC4882575, F2

Simplified diagram of the main pathways involving the biosynthesis of glycerolipids in microalgae. The set of reactions occurring within the chloroplast are termed the chloroplastic or ‘‘prokaryotic” pathway and those that involve glycerolipid synthesis in the ER (endoplasmic reticulum) and subsequent transfer to the chloroplast constitute the endoplasmic or “eukaryotic” pathway. Orange arrows refer to the biosynthetic pathway of transport of ER-derived glycerolipids to chloroplasts. Enzymes involved in the biosynthesis of glycolipids are shown. ACP, acyl carrier protein; PA, phosphatidic acid; DAG, diacylglycerol; PC, phosphatidylcholine; MGD, MGDG syntases; DGD, DGDG synthases; UDP, uridine diphosphate galactose intermediate in the production of polysaccharides (-Gal galactose, -Sq sulfoquinovose); GPAT, glycerol-3-phosphatase acyltransferase; LPAAT, lysophosphatidic acid acyltransferase; PA, phosphatidic acid; PP, phosphatidate phosphatase; DAG-CPT, diacylglycerol synthetase-choline: diacylglycerol cholinephosphotransferase; SLS, sulfolipid synthase; SQDG, sulfoquinovosyl diacylglycerol; PE, phosphatidylethanolamine; DGTS, diacylglyceryl trimethylhomo-serine; TAG, triacylglycerol; ∆, degree of unsaturation ranging from 1 to 4 double bonds.
